Pathway figure: Egr-1 Regulates Autophagy in Cigarette Smoke-Induced Chronic Obstructive Pulmonary Disease
Paper: Egr-1 Regulates Autophagy in Cigarette Smoke-Induced Chronic Obstructive Pulmonary Disease. Zhi-Hua Chen, et al. PLoS One. 2008;3(10):e3316. PMC2552992, Figure 9
Automatic matches of the figure's words to Homo sapiens gene names (unchecked): HDAC2, ATG3, ATG7, E2F4, EGR1

Caption: The scheme shows the proposed pathway for epigenetic regulation of autophagy by cigarette smoke exposure. Suppression of HDAC activity leads to the increased transcription of the LC3B promoter by E2F/Egr-1 factors.
